Regulated operon: srfAA-srfAB-comS-srfAC-srfAD
Species: Bacillus subtilis 168
Database: DBTBS 4.1

Genes; Synonyms; Direction; Genome position; function, COG ID and conserved groups, where given
srfAA; comL; +; 376968..387731; COG1020Q
srfAB; comL; +; 387744..398495; COG1020Q
comS; +; 390880..391020
srfAC; comL; +; 398532..402359; COG1020Q
srfAD; comL; +; 402388..403116; COG3208Q
Operon evidence: lacZ insertions
Reference: Cosmina P, et al. (1993), Nakano MM, et al. (1991)
Comments: The lacZ insertions show that the length of the operon is at least 25 kb, which covers srfAA-srfAB-comS-srfAC.
Binding factor
Regulation; Location; Absolute position; Binding seq.(cis-element); Experimental evidence
CodY; Negative; -38:+49; 376640..376726; CGGTGATAAAAACATTTTTTTCATTTAAACTGAACGGTAGAAAGATAAAAAATATTGAAAACAATGAATAAATAGCCAAAATTGGTT
Wray LV Jr, et al. (1996): DB FT GS
ComA; Positive; -118:-81; 376560..376597; TTGCGGCATCCCGCAAAAAATATTGCTGTAAATAAACT
Hahn J & Dubnau D (1991): DB RG Nakano MM, et al. (1991): DP SDM Roggiani M & Dubnau D (1993): GS FT
ComA; Positive; -74:-37; 376604..376641; TTTCGGCATCCCGCATGAAACTTTTCACCCATTTTTCG
Hahn J & Dubnau D (1991): DB RG Nakano MM, et al. (1991): DP SDM Roggiani M & Dubnau D (1993): GS FT
PerR; Positive; -163:-113; 376515..376565; TTTAAAAATTTTTATTTTTCTGTAAATAATGTTTAGTGGAAATGATTGCGG
Hayashi K, et al. (2005): GS FT
SigA; Promoter; -46:+17; 376632..376694; CCATTTTTCGGTGATAAAAACATTTTTTTCATTTAAACTGAACGGTAGAAAGATAAAAAATAT
Nakano MM, et al. (1991): PE
Terminator sequence; Absolute position; Position from stop codon; Free energy [kcal/mol]
Downstream of
CAAAAGCGGACAGCTTCGGCTGTTCCGCTTTTTTTGTGTTGAA >>>>>>>>> <<<<<<<<<<
srfAD
